MNXR120568: reaction in the MetaNetX namespace

Reaction: alpha-D-glucose 1,6-bisphosphate (MNXM1102141) + a phosphoglucomutase (MNXM164487) = D-glucose 6-phosphate (MNXM1364111) + a phosphorylated phosphoglucomutase (MNXM164489)
Mass and charge balanced.
Compounds:
- alpha-D-glucose 1,6-bisphosphate (MNXM1102141; chebi:58392), C6H10O12P2, charge -4, SMILES O=P([O-])([O-])OC[C@H]1O[C@H](OP(=O)([O-])[O-])[C@H](O)[C@@H](O)[C@@H]1O
- a phosphoglucomutase (MNXM164487; metacycM:Phosphoglucomutase), C3H5NO2*2, charge 0, SMILES [*]N[C@@H](CO)C([*])=O
- D-glucose 6-phosphate (MNXM1364111; chebi:61548), C6H11O9P, charge -2, SMILES O=P([O-])([O-])OC[C@H]1OC(O)[C@H](O)[C@@H](O)[C@@H]1O
- a phosphorylated phosphoglucomutase (MNXM164489; metacycM:Phosphorylated-phosphoglucomutase), C3H4NO5P*2, charge -2, SMILES [*]N[C@@H](COP(=O)([O-])[O-])C([*])=O

The same reaction in each source database:
- MetaCyc RXN-16998: alpha-D-glucose 1,6-bisphosphate + a phosphoglucomutase <=> D-glucopyranose 6-phosphate + a phosphorylated phosphoglucomutase
